Pathway: glutathione biosynthesis
Organism: Proteus mirabilis (strain HI4320)

Class: Sulfur metabolism

Sub-pathway: glutathione from L-cysteine and L-glutamate
Step 1 of 2: Glutamate--cysteine ligase, gene gshA (PMI0378), UniProt B4EUV9, EC 6.3.2.2
  L-cysteine + L-glutamate + ATP = gamma-L-glutamyl-L-cysteine + ADP + phosphate + H(+) [RHEA:13285]
  Evidence for the pathway: by sequence model
